Curated chemical-gene interactions, Comparative Toxicogenomics Database
Organism: Channa punctata

Effects on cell and tissue processes:
- [Arsenic Trioxide results in increased glutathione metabolic process] which results in decreased abundance of the compound, in Liver (PMID 28573351)
- Plant Extracts affects the reaction [[Arsenic Trioxide results in increased glutathione metabolic process] which results in decreased abundance of the compound], in Liver (PMID 28573351)

Compound: Glutathione (MeSH D005978)
